Inhibition of EGFR
Leveraging conformational ensembles in allosteric drug discovery. Ruth Nussinov, et al. Trends Pharmacol Sci. 2026 Mar;47(3). PMC13006995, F3

Inhibition of EGFR. The orthosteric drug strategy targets the intracellular EGFR kinase domain. These ATP-competitive drugs bind to the active site, thereby inhibiting the activity of the EGFR kinase and the downstream signaling pathway. Examples of crystal structures of the EGFR kinase domains in complex with small-molecule tyrosine kinase inhibitors (TKIs) are shown (top panel). The reversible, type I inhibitor gefitinib is loaded into the active site of the active EGFRL858R kinase domain (PDB ID: 2ITZ). The reversible, type II inhibitor lapatinib is loaded into the active site of the inactive EGFR kinase domain (PDB ID: 1XKK). The covalently linked irreversible, type I½ inhibitor osimertinib is loaded into the active site of the active EGFRL858R kinase domain (PDB ID: 6JWL). The orthosteric drug approach is highly effective initially, but it inevitably leads to drug resistance. To overcome this, combination drug therapies are used, such as ortho-allosteric inhibitors or orthosteric drugs in combination with antibodies, to enhance treatment efficacy. Examples are shown for orthosteric drugs and monoclonal antibody treatments targeting EGFR with different mechanisms of action for different cancer types (bottom panel). Orthostatic drugs bind to the intracellular kinase domain, while therapeutic antibodies bind to the ectodomain domain of EGFR. Combining different drug combinations leads to variations in function, cancer specificity of treatment, and the ability to overcome drug resistance. In NSCLC, caner-prone mutations of EGFR mainly occur in the intracellular kinase domain. The most effective approach is to treat with a monoclonal antibody that targets the ectodomain to prevent ligand binding and with orthosteric drugs that inhibit kinase activity in the cytoplasm. In glioblastoma, mutations in the ectodomain of EGFR, such as missense mutations and exon 2-7 deletion, are commonly observed. The antibody-drug conjugate depatuxizumab was previously proposed to target the ectodomain of EGFR, and type II lapatinib was proposed to inhibit the activity of the symmetric-like kinase domain dimer in the intracellular side. However, the efficacy of these glioblastoma drugs is limited due to their inability to cross the blood-brain barrier (BBB). Abbreviations: ECD, ectodomain; JXM, juxtamembrane domain; KD, kinase domain; TMD, transmembrane domain

Possible Homo sapiens genes, matched automatically to the figure's text: EGFR, SMN1, AKT1S1, ECD, SEM1, MMUT, TTN
